Pathway figure: Phenylpropanoid synthesis pathway for Colchicum autumnale
Paper: Data access for the 1,000 Plants (1KP) project. Naim Matasci, et al. Gigascience. 2014;3:17-17. PMC4306014, F5

Caption: Phenylpropanoid synthesis pathway for Colchicum autumnale. Labelled rectangles are proteins. Small circles are metabolites. Black lines show the KEGG pathway. Red lines show the BioGRID interactions emanating from protein (K12355), which was interactively selected. A right-click on the protein will display the inferred function and a link to the sequence(s).
